Organism: Escherichia coli O9:H4 (strain HS)

Sub-pathway: L-glutamate and succinate from L-arginine
Step 1 of 5: Arginine N-succinyltransferase, gene astA (EcHS_A1830), UniProt A8A0T9, EC 2.3.1.109
  succinyl-CoA + L-arginine = N(2)-succinyl-L-arginine + CoA + H(+) [RHEA:15185]
  Function: Catalyzes the transfer of succinyl-CoA to arginine to produce N(2)-succinylarginine.
  Evidence for the pathway: by sequence model
Step 2 of 5: N-succinylarginine dihydrolase, gene astB (EcHS_A1828), UniProt A8A0T7, EC 3.5.3.23
  N(2)-succinyl-L-arginine + 2 H2O + 2 H(+) = N(2)-succinyl-L-ornithine + 2 NH4(+) + CO2 [RHEA:19533]
  Evidence for the pathway: by sequence model
Step 3 of 5: Succinylornithine transaminase, gene astC (EcHS_A1831), UniProt A8A0U0, EC 2.6.1.81
  N(2)-succinyl-L-ornithine + 2-oxoglutarate = N-succinyl-L-glutamate 5-semialdehyde + L-glutamate [RHEA:16953]
  Cofactors: pyridoxal 5'-phosphate
  Evidence for the pathway: by sequence model
Step 4 of 5: N-succinylglutamate 5-semialdehyde dehydrogenase, gene astD (EcHS_A1829), UniProt A8A0T8, EC 1.2.1.71
  N-succinyl-L-glutamate 5-semialdehyde + NAD(+) + H2O = N-succinyl-L-glutamate + NADH + 2 H(+) [RHEA:10812]
  Function: Catalyzes the NAD-dependent reduction of succinylglutamate semialdehyde into succinylglutamate.
  Evidence for the pathway: by sequence model
Step 5 of 5: Succinylglutamate desuccinylase, gene astE (EcHS_A1827), UniProt A8A0T6, EC 3.5.1.96
  N-succinyl-L-glutamate + H2O = L-glutamate + succinate [RHEA:15169]
  Cofactors: Zn(2+)
  Function: Transforms N(2)-succinylglutamate into succinate and glutamate.
  Evidence for the pathway: by sequence model

Pathway: L-arginine degradation via AST pathway (amino-acid degradation) in Escherichia coli O9:H4 (strain HS).
